Foxe3 (MGI:MGI:1353569)
GO-CAM causal activity model. Organism: Mus musculus.

Annotated activities:
- Foxe3 has DNA-binding transcription factor activity [PMID 10652278]
- Foxe3 acts causally upstream of or within cell development (occurs in lens vesicle anterior epithelium; occurs in crystallin accumulating cell) [PMID 16199865]
- Foxe3 acts causally upstream of or within positive regulation of epithelial cell proliferation (occurs in lens anterior epithelium) [PMID 16199865]
- Foxe3 acts causally upstream of or within transcription by RNA polymerase II [PMID 10652278]
- Foxe3 acts causally upstream of or within camera-type eye development [PMID 11309658]
- Foxe3 acts causally upstream of or within positive regulation of epithelial cell proliferation (occurs in lens vesicle epithelium) [PMID 16199865]
- Foxe3 acts causally upstream of or within eye development [PMID 10652278]
Other statements:
- Foxe3 (part of transcription regulator complex) [PMID 10652278]